Pathway figure: The metabolic network which regulates the cell cycle activation at the O2 dependent G1/S transition and its modification by pyruvate addition
Paper: The unveiling of the Warburg effect and the inscribed innovative approach to a radical non toxic anticancer therapy . Olivia Crociani, et al. Cell Cycle. 2018;17(3):288-297. PMC5914906, F5
Possible Mus musculus genes, matched automatically to the figure's text: fh, Dhfr, Dh

Caption: The metabolic network which regulates the cell cycle activation at the O2 dependent G1/S transition and its modification by pyruvate addition. The core of the network is the cellular redox-state expressed by the cytosolic NADP/NADPH ratio. This ratio (A) regulates the transfer of reducing equivalents (H) from the methylene-tetrahydrofolate (CH2-FH4) to methenyl-trahydrofolate (CH-FH4), a crucial NADP-dependent reaction generating NADPH. This is a limiting step of the synthesis of purine ring (B), required for the amplification of purine pools indispensable for the G1/S transition. A fundamental role in the regulation of the NADP/NADPH ratio is played by folate, whose reduction to FH4 by the dehydrofolic reductase (DHFR) generates NADP (A). The addition of an excess of FH4 impairs the DHFR activity, leading to an increment of NADPH, with the consequent reductive shift of the NADP/NADPH ratio and the inhibition of the G1/S transition. Consistently, FH4 mimics the effects of MTX, a powerful inhibitor of DHFR (A), incrementing the NADPH levels and inhibiting cell recruitment into S. Whatever the mechanism incrementing the cytosolic NADPH, including an excess of glutamine through the glutaminolytic pathway (A), has an inhibitory effect, unless the NADPH is removed through the shuttle mechanisms, which discharge the cytosolic reducing equivalents onto the mitochondrial respiratory chain. The frame above is regulated by the size and shape of the mitochondrial apparatus, see the oval sketches (C) in the Figure. Actually, the respiratory chain, which is the mitochondrial core, deeply differs in adult differentiated cells as compared to stem cell and cancer undifferentiated cells; the adult cells normally contain a high number of differentiated cristae-rich mitochondria (dashed black line), whereas stem cancer cells contain very few cristae-poor mithocondria (red line). This difference implies that the two cell types can exploit two different amount of disposal of reducing equivalents (H) produced both by the glycolytic pathway as well as by the metabolic oxidative reduction carried out in the cytosol. In fact, these sources compete each other for the respiratory chain with the following consequences. Up to the point that no one of the two sources saturate the respiratory chain, glycolysis will be performed down to the final oxidation of glucose down to CO2 and H2O, without arresting glucose metabolism at the level of the pyruvate exportation through the lactate conversion. This is the reason why adult differentiated cell do not produce lactate but in anaerobiosis, or upon inhibition of respiratory chain (e.g. by antimycin A). This is what Warburg called the anaerobic glycolysis, which is the pathway that each cell must activate in severe hypoxia. On the other hand, whenever in aerobic conditions, the cytosolic sources tend to saturate the respiratory chain (e.g. in the presence of an excess of pyruvate) the cell brings about the total oxidation of glucose without lactate conversion, proportionally to the unsaturation of respiratory chain. Under this conditions, the cell will produce lactate despite the presence of O2, which is what Warburg defined aerobic glycolysis, the enigma remains so far the Warburg paradox, with the inscribed anticancer therapeutic suggestion explore in this study. The extreme pyruvate anticancer selectivity derives from the easy saturation of the respiratory chain of the immature cancer mitochondria, as compare to the vast number of the mature mithocondria of adult differentiated cells. Indeed the saturation of differentiated cells is not obtainable at concentrations thousand time higher than the cancer cytotoxic ones. Updated from 25.
